Pathway: 3-deoxy-D-manno-octulosonate biosynthesis
Organism: Bradyrhizobium sp. (strain ORS 278)

Class: Carbohydrate biosynthesis

Sub-pathway: 3-deoxy-D-manno-octulosonate from D-ribulose 5-phosphate
Step 2 of 3: 2-dehydro-3-deoxyphosphooctonate aldolase, gene kdsA (BRADO4101), UniProt A4YVC7, EC 2.5.1.55
  D-arabinose 5-phosphate + phosphoenolpyruvate + H2O = 3-deoxy-alpha-D-manno-2-octulosonate-8-phosphate + phosphate [RHEA:14053]
  Location: Cytoplasm
  Evidence for the pathway: by sequence model
